Causal activity model. Organism: Xenopus laevis.

1. activity of foxi1.L [PMID 17229765]
   is causally upstream of or within neural tube formation [PMID 17229765]

2. activity of foxi1.L [PMID 17229765]
   is causally upstream of or within cement gland development [PMID 17229765]

3. activity of foxi1.L [PMID 17229765]
   is causally upstream of or within axis elongation [PMID 17229765]

4. activity of foxi1.L [PMID 17229765]
   is causally upstream of or within epidermal cell fate specification [PMID 17229765]

5. activity of foxi1.L [PMID 17229765]
   is causally upstream of or within cell adhesion [PMID 17229765]

Gene products: foxi1.L

Model: XB-ART-35222:FoxI1e activates ectoderm formation and controls cell position in the Xenopus blastula.